Kinetic measurements of one enzymatic reaction
Arthrobacter sp.: 4-hydroxybenzoyl-CoA thioesterase (EC 3.1.2.23), fcbC (Q04416). Source: Characterization of the 4-hydroxybenzoyl-coenzyme A thioesterase from Arthrobacter sp. strain SU (PMID 12732540).
  - forward direction; rate law Michaelis-Menten; recombinant; pH 7.5, 25 °C; Km(Acetyl-CoA) 0.0022 ± 0.0001 M, kcat 0.0108 ± 0.0002 s^-1, kcat/Km(Acetyl-CoA) 5 M^-1 s^-1
Erwinia carotovora: carboxymethylproline synthase (EC 2.3.1.226), carB (Q9XB60). Source: Carboxymethylproline synthase from Pectobacterium carotorova: a multifaceted member of the crotonase superfamily (PMID 15595850).
  - forward direction; rate law Michaelis-Menten; recombinant; pH 8, 22 °C; kcat 0.043 ± 0.002 s^-1, Km(Acetyl-CoA) 0.0054 ± 0.0007 M, kcat/Km(Acetyl-CoA) 8.1 M^-1 s^-1, concentration(Acetyl-CoA) 0.0005 to 0.02 M
Escherichia coli: Thiolester hydrolases (EC 3.1.2), entH (P0A8Y8). Source: In vitro kinetic analysis of substrate specificity in enterobactin biosynthetic lower pathway enzymes provides insight into the biochemical function of the hot dog-fold thioesterase EntH (PMID 19119850).
  - forward direction; rate law Michaelis-Menten; recombinant; pH 7.5, 25 °C; Km(Acetyl-CoA) 0.0008 ± 9e-05 M, kcat 0.0044 ± 0.0002 s^-1
Gallus gallus: hydroxymethylglutaryl-CoA synthase (EC 2.3.3.10), HMGCS1 (P23228). Source: 3-Hydroxy-3-methylglutaryl-CoA synthase: participation of invariant acidic residues in formation of the acetyl-S-enzyme reaction intermediate (PMID 11087424).
  - forward direction; recombinant; pH 8, 30 °C; Km(Acetyl-CoA) 1.4e-05 ± 2e-06 M, Vmax 5e-07 ± 8.333e-08 katal g^-1
  - forward direction
Gallus gallus: hydroxymethylglutaryl-CoA synthase (EC 2.3.3.10), HMGCS1 (P23228). Source: The influence of conserved aromatic residues in 3-hydroxy-3-methylglutaryl-CoA synthase (PMID 12743118).
  - forward direction
  values for mutant Y130L, pH 8.0, 30.0 °C: Km(Acetyl-CoA) 0.001268 M
  values for mutant F204L, pH 8.0, 30.0 °C: Km(Acetyl-CoA) 2.2e-05 M
  values for mutant Y376L, pH 8.0, 30.0 °C: Km(Acetyl-CoA) 0.000608 M
  values for mutant Y163L, pH 8.0, 30.0 °C: Km(Acetyl-CoA) 1.2e-05 M
  values for mutant Y225L, pH 8.0, 30.0 °C: Km(Acetyl-CoA) 2e-06 M
  values for mutant Y346L, pH 8.0, 30.0 °C: Km(Acetyl-CoA) 2e-05 M
  values for mutant Y130F, pH 8.0, 30.0 °C: Km(Acetyl-CoA) 2.8e-05 M
Gallus gallus: acetyl-CoA hydrolase (EC 3.1.2.1), HMGCS1 (P23228). Source: Evidence for the interaction of avian 3-hydroxy-3-methylglutaryl-CoA synthase histidine 264 with acetoacetyl-CoA (PMID 8755743).
  - forward direction; tissue liver; recombinant; pH 8.2, 30 °C; Vmax 5e-07 katal g^-1, Km(Acetyl-CoA) 1.5e-05 M, concentration(Acetyl-CoA) 6e-06 to 0.0002 M
  - forward direction; tissue liver
Homo sapiens: palmitoyl-CoA hydrolase (EC 3.1.2.2), THEM4 (Q5T1C6). Source: The Akt C-terminal modulator protein is an acyl-CoA thioesterase of the Hotdog-Fold family (PMID 19453107).
  - forward direction
  values for mutant delta39 C-terminal His6-tag, pH 7.5, 25.0 °C: Km(Acetyl-CoA) 2.3e-05 M, kcat(Acetyl-CoA) 0.55 s^-1, kcat/Km(Acetyl-CoA) 2.4e+04 M^-1 s^-1
Homo sapiens: acyl-CoA hydrolase (EC 3.1.2.20), ACOT13 (Q9NPJ3). Source: The mechanisms of human hotdog-fold thioesterase 2 (hTHEM2) substrate recognition and catalysis illuminated by a structure and function based analysis (PMID 19170545).
  - forward direction; rate law Michaelis-Menten; recombinant; pH 7.5, 25 °C; kcat/Km(Acetyl-CoA) 180 M^-1 s^-1, kcat 0.054 ± 0.002 s^-1, Km(Acetyl-CoA) 0.00029 ± 8e-05 M
Mammalia: enzyme. Source: Mathematical modeling of polyamine metabolism in mammals (PMID 16709566).
  - forward direction
  - reverse direction
Mycobacterium tuberculosis: 2-isopropylmalate synthase (EC 2.3.3.13), leuA (P9WQB3). Source: Kinetic and chemical mechanism of alpha-isopropylmalate synthase from Mycobacterium tuberculosis (PMID 16846242).
  - forward direction; rate law Michaelis-Menten; recombinant; pH 7.4, 25 °C; concentration(unknown compound) 2e-08 M, kcat/Km(Acetyl-CoA) 150 ± 19 M^-1 s^-1, kcat 0.06 ± 0.003 s^-1, Km(Acetyl-CoA) 0.00037 ± 4e-05 M
  - forward direction; cofactor Magnesium chloride; rate law Michaelis-Menten; recombinant; pH 7.4, 25 °C; kcat 0.03 ± 0.002 s^-1, kcat/Km(Acetyl-CoA) 170 ± 36 M^-1 s^-1, concentration(unknown compound) 2e-08 M, Km(Acetyl-CoA) 0.00016 ± 2.9e-05 M
Penicillium brevicompactum: Carboxylic ester hydrolases (EC 3.1.1), mpaH' (A0A0B5LB55). Source: Compartmentalized biosynthesis of mycophenolic acid (PMID 31209052).
  - forward direction
Rattus norvegicus: acetyl-CoA hydrolase (EC 3.1.2.1).
  - forward direction; rate law Michaelis-Menten; pH 7.8, 25 °C; Km(Acetyl-CoA) 0.00022 M, concentration(Acetyl-CoA) 0 to 0.0005 M, Vmax 0.005483 mol s^-1 g^-1
  - forward direction; rate law Michaelis-Menten; recombinant; pH 7.8, 25 °C; concentration(Acetyl-CoA) 0 to 0.0005 M, Vmax 0.007283 mol s^-1 g^-1, Km(Acetyl-CoA) 0.000153 M
  - forward direction; rate law Michaelis-Menten; recombinant; pH 7.4, 30 °C; Km(Acetyl-CoA) 0.015 M, concentration(Acetyl-CoA) 0 to 0.025 M
Rattus norvegicus: acetyl-CoA hydrolase (EC 3.1.2.1). Source: Acetyl-coenzyme A deacylase activity in liver is not an artifact. Subcellular distribution and substrate specificity of acetyl-coenzyme A deacylase activities  in rat liver (PMID 34392).
  - forward direction; tissue liver; rate law Michaelis-Menten; recombinant; pH 7.4, 30 °C; concentration(Acetyl-CoA) 0 to 0.003 M, Km(Acetyl-CoA) 0.0005 M
  - forward direction; tissue liver; specific enz. activity 2.367e-07 ± 4.5e-08 mol s^-1 g^-1, concentration(Acetyl-CoA) 0.0005 M
  - forward direction; tissue liver; concentration(Acetyl-CoA) 0.0005 M, specific enz. activity 1.033e-07 ± 1.5e-08 mol s^-1 g^-1
Rattus norvegicus: (S)-methylmalonyl-CoA hydrolase (EC 3.1.2.17). Source: Recognition, isolation, and characterization of rat liver D-methylmalonyl coenzyme A hydrolase (PMID 6885824).
  - forward direction; tissue liver; rate law Michaelis-Menten; pH 7, 30 °C; kcat 6.667 s^-1, Km(Acetyl-CoA) 0.014 M, concentration(Acetyl-CoA) 8.6e-05 to 0.0022 M
Saccharomyces cerevisiae: homoserine O-acetyltransferase (EC 2.3.1.31), MET2 (P08465). Source: Partial purification and some properties of homoserine O-acetyltransferase of a methionine auxotroph of Saccharomyces cerevisiae (PMID 3301801).
  - forward direction
  values for mutant thiosulfate deficient, requiring methionine, pH 7.5, 30.0 °C: Km(Acetyl-CoA) 1.2e-05 M
Wickerhamomyces anomalus: acetyl-CoA hydrolase (EC 3.1.2.1), EAT1 (A0A1E3P8S6). Source: Ethyl acetate production by the elusive alcohol acetyltransferase from yeast (PMID 28356220).
  - forward direction; rate law Michaelis-Menten; recombinant; 30 °C; concentration(unknown compound) 0.164 mg/ml, Km(Acetyl-CoA) 0.00243 ± 0.00024 M, concentration(Acetyl-CoA) 2e-05 to 0.005 M

Reaction: H2O + Acetyl-CoA <-> Coenzyme A + Acetate (SABIO-RK)